# MRX complex
Organism: Saccharomyces cerevisiae S288C
Source: CYC2008 curated catalogue

Subunits:
MRE11
RAD50
XRS2

Method: Affinity Capture-Western
References: PMID 9845372